MYLK4 (Homo sapiens): relations recorded in HumanCyc
Pathway Commons derived these pairs by rule from the database's reactions. Any PMIDs belong to those reactions, and may not test the pair.

MYLK4 catalyses a step that follows the step catalysed by OGA [PMID 11788610].